Curated chemical-gene interactions, Comparative Toxicogenomics Database
Organism: Rattus norvegicus

Interactions in context:
- the compound inhibits the reaction [[8-Hydroxy-2-(di-n-propylamino)tetralin binds to and results in increased activity of HTR1A protein] which results in decreased susceptibility to Morphine] (PMID 10640309)

Compound: 4-(2'-methoxyphenyl)-1-(2'-(N-(2''-pyridinyl)-4-iodobenzamido)ethyl)piperazine (MeSH C087205)
